RHEA:51476: ribonucleoside-triphosphate reductase (formate)

Enzyme classification: EC 1.1.98.6, ribonucleoside-triphosphate reductase (formate)
Equation: a ribonucleoside 5'-triphosphate + formate + H(+) = a 2'-deoxyribonucleoside 5'-triphosphate + CO2 + H2O
Left side:
- a ribonucleoside 5'-triphosphate [nucleoside 5'-triphoshate(4−)]: CHEBI:61557; formula C5H8O13P3R, charge -4; SMILES *[C@@H]1O[C@H](COP(=O)([O-])OP(=O)([O-])OP(=O)([O-])[O-])[C@@H](O)[C@H]1O
- formate: CHEBI:15740; formula CHO2, charge -1; SMILES O=C[O-]
- H(+) [hydron]: CHEBI:15378; formula H, charge 1; SMILES [H+]
Right side:
- a 2'-deoxyribonucleoside 5'-triphosphate [2'-deoxyribonucleoside 5'-triphosphate(4−)]: CHEBI:61560; formula C5H8O12P3R, charge -4; SMILES *[C@H]1C[C@H](O)[C@@H](COP(=O)([O-])OP(=O)([O-])OP(=O)([O-])[O-])O1
- CO2 [carbon dioxide]: CHEBI:16526; formula CO2, charge 0; SMILES O=C=O
- H2O [water]: CHEBI:15377; formula H2O, charge 0; SMILES O
Reaction SMILES (left to right): *[C@@H]1O[C@H](COP(=O)([O-])OP(=O)([O-])OP(=O)([O-])[O-])[C@@H](O)[C@H]1O.[H]C(=O)[O-].[H+]>>*[C@H]1C[C@H](O)[C@@H](COP(=O)([O-])OP(=O)([O-])OP(=O)([O-])[O-])O1.O=C=O.[H]O[H]
Status: approved, chemically balanced.
Cross-references: EcoCyc RIBONUCLEOSIDE-TRIP-REDUCT-RXN; MetaCyc RIBONUCLEOSIDE-TRIP-REDUCT-RXN; KEGG R11592
General form of 4 reaction(s):
- formate + ATP + H(+) = dATP + CO2 + H2O (RHEA:51616)
- CTP + formate + H(+) = dCTP + CO2 + H2O (RHEA:51620)
- formate + GTP + H(+) = dGTP + CO2 + H2O (RHEA:51624)
- UTP + formate + H(+) = dUTP + CO2 + H2O (RHEA:51628)

Enzymes curated in Swiss-Prot (4 proteins, 4 organisms):
- Enterobacteria phage T4 (Bacteriophage T4): nrdD, Anaerobic ribonucleoside-triphosphate reductase (P07071; experimental; PMID:8702830)
- Escherichia coli (strain K12): nrdD, Anaerobic ribonucleoside-triphosphate reductase (P28903; experimental; PMID:1460049, PMID:24827372, PMID:7568012, PMID:7929317, PMID:8381402, PMID:9305874)
- Haemophilus influenzae (strain ATCC 51907 / DSM 11121 / KW20 / Rd): nrdD, Anaerobic ribonucleoside-triphosphate reductase (P43752; by similarity)
- Salmonella typhimurium (strain LT2 / SGSC1412 / ATCC 700720): nrdD, Anaerobic ribonucleoside-triphosphate reductase (Q9L646; by similarity)

Literature: PMID:9305874, PMID:8381402, PMID:1460049, PMID:24827372, PMID:7568012
